Illustration of JAK-STAT-dependent antiviral immunity by vaccination
BNT162b2 vaccination enhances interferon-JAK-STAT-regulated antiviral programs in COVID-19 patients infected with the SARS-CoV-2 Beta variant. Ludwig Knabl, et al. Commun Med (Lond). 2022;2:17. PMC9029844, F6

BNT162b2 vaccination activates the JAK-STAT pathway and active STAT transcription factors induce the expression of OASs and RIG-I-like receptors (RLR) family members related to antiviral response. This figure was created with BioRender.com (Agreement number: ZJ23HFYMY6).

Automatic matches of the figure's words to Mus musculus gene names (unchecked): Th, Stat1, Stat2
